Caption: a CMA: cytoplasmic Snail protein is recognized by HSC70 and selectively transported into lysosomes via LAMP2A for degradation. b Cytoplasmic ubiquitin–proteasome pathway: Snail undergoes polyubiquitination by E3 ligases and is subsequently degraded by cytoplasmic proteasomes. c Nuclear ubiquitin–proteasome pathway: nuclear-localized Snail, although functionally stabilized, can be ubiquitinated by nuclear E3 ligases and degraded within the nuclear proteasome system. d EMT and metastasis induction: nuclear Snail represses E-cadherin (E-cad) transcription, thereby driving EMT, enhancing tumor cell invasiveness and promoting metastatic progression
Paper: Regulatory mechanisms for Snail protein stability: ubiquitin–proteasome system and chaperone-mediated autophagy. Minju Kim, et al. Exp Mol Med. 2026 Feb;58(2). PMC12993047, F2
Pathway figure: Degradation pathways of Snail and its role in EMT induction
